Diazinon
Drosophila melanogaster, Comparative Toxicogenomics Database, MeSH D003976

Interactions in context:
- CYP6A2 protein affects the metabolism of Diazinon (PMID 9304792, 9407006)
- CYP6G1 protein results in decreased susceptibility to Diazinon (PMID 15098733)
- CYP6G2 protein results in decreased susceptibility to Diazinon (PMID 17456446)
- MDR65 mRNA results in decreased susceptibility to Diazinon (PMID 28803989)
